Organism: Homo sapiens

Regulation collected from pathway and interaction resources:
1. SOX4 (Transcription factor SOX-4) induces transcription of [this gene product] [TransmiR; PMID 25872451]

Target: hsa-miR-1269a
Identifier: MIMAT0005923